An enzyme class
Reactions measured:
- ATP + L-Arginine + [L-Asp(4-L-Arg)]n-L-Asp <-> ADP + Phosphate + [L-Asp(4-L-Arg)]n+1

EC 6.3.2.30, cyanophycin synthase (L-arginine-adding) (SABIO-RK enzyme)
Other names: cyanophycin:L-arginine ligase (ADP-forming); CphA (ambiguous); CphA1 (ambiguous); CphA2 (ambiguous); cyanophycin synthetase (ambiguous); multi-L-arginyl-poly-L-aspartate synthase (ambiguous)
Class: Ligases > Forming carbon-nitrogen bonds > Acid--amino-acid ligases (peptide synthases)